Illustration of the metabolic pathways and genes that were differentially affected in siliques between B
A comprehensive transcriptome analysis of silique development and dehiscence in Arabidopsis and Brassica integrating genotypic, interspecies and developmental comparisons. Masrur R Jaradat, et al. GM Crops Food. 2014 Oct-Dec;5(4):302-320. PMC5033206, Figure 6

Illustration of the metabolic pathways and genes that were differentially affected in siliques between B. juncea and B. napus. Unabbreviated gene names and AGI numbers are listed in respective pathway- and Tables S6 to S11. Other abbreviations for each pathway are as follows. IAA biosynthesis: IAA, indole-3-acetic acid; IBA, indole-3-butyric acid. Shikimate pathway: PEP, phospho-enol-pyruvate; E4P, erythrose 4-phosphate. Isoprenoid biosynthesis: MVP, mevalonate pathway; IPP, isopentenyl diphosphate; MEP, methyl erythritol phosphate pathway; G3P, D-glyceraldehyde-3-phosphate; Pyr, pyruvate; GGP, geranylgeranyl diphosphate. Carotenoid biosynthesis: GGP, geranylgeranyl diphosphate. Jasmonates biosynthesis: 18:1-18:1-PC, 1,2-dioleoylphosphatidylcholine; 18:3-18:3-PC, 1,2-dilinolenoylphosphatidylcholine; JA, jasmonic acid; MeJA, methyl jasmonate; JA-Ile, JA-isoleucine. Ethylene biosynthesis: SAM, S-adenosyl methionine.

Automatic matches of the figure's words to Homo sapiens gene names (unchecked): TYRP1, TYR, AOC2, COMT, CS, ACSL4, ASS1, PAEP, AOC1, AOC3, SERPINB2, LOX, GGPS1, SERPINE1, ACO1, OLR1, MVP
